Organism: Bacillus cytotoxicus (strain DSM 22905 / CIP 110041 / 391-98 / NVH 391-98)

Sub-pathway: D-glyceraldehyde 3-phosphate and acetaldehyde from 2-deoxy-alpha-D-ribose 1-phosphate
Step 2 of 2: Deoxyribose-phosphate aldolase, gene deoC (Bcer98_1469), UniProt A7GNS8, EC 4.1.2.4
  2-deoxy-D-ribose 5-phosphate = D-glyceraldehyde 3-phosphate + acetaldehyde [RHEA:12821]
  Location: Cytoplasm
  Evidence for the pathway: by sequence model

Pathway: 2-deoxy-D-ribose 1-phosphate degradation (carbohydrate degradation) in Bacillus cytotoxicus (strain DSM 22905 / CIP 110041 / 391-98 / NVH 391-98).
